Pathway figure: Neuregulin Facilitates Nerve Regeneration by Speeding Schwann Cell Migration via ErbB2/3-Dependent FAK Pathway
Paper: Neuregulin Facilitates Nerve Regeneration by Speeding Schwann Cell Migration via ErbB2/3-Dependent FAK Pathway. Hung-Ming Chang, et al. PLoS One. 2013;8(1):e53444. PMC3534691, F8
Text mining of the figure suggests these Homo sapiens genes: ERBB3, ERBB2, SRC

Caption: Following PNI [as created by end-to-side neurorraphy (ESN)], NRG would activate the erbB2-FAK pathway that promotes the Schwann cells to migrate to the distal stump for successful axonal guidance and nerve regeneration. Un: ulnar nerve; Mc: musculocutaneous nerve; ECM: extracellular matrix.
